Iso-C17:0 ACP (cpd17007) in ModelSEED biochemistry

formula C17H33OX, charge 0, mass 254.0

Formed in:
- ATP + fa11 + ACP <=> PPi + AMP + Iso-C17:0 ACP (rxn13653, EC 6.2.1.20)
- 10 NADPH + 10 H+ + 5 Malonyl-acyl-carrierprotein- + Iso-C7:0 ACP <=> 5 H2O + 10 NADP + 5 CO2 + 5 ACP + Iso-C17:0 ACP (rxn13672, EC 2.3.1.41)
Consumed in:
- Glycerol-3-phosphate + 0.25 Octadecenoyl-ACP + 0.38 Hexadecenoyl-ACP + 0.02 Octadecanoyl-ACP + 0.13 Palmitoyl-ACP + 0.13 Iso-C17:0 ACP + 0.07 Iso-C13:0 ACP + 0.12 Iso-C14:0 ACP + 0.33 iso-C15:0 ACP + 0.15 Iso-C16:0 ACP + 0.03 heptadecanoyl-ACP (n-C17:0ACP) + 0.25 heptadecenoyl ACP (C17:1ACP) + 0.02 pentadecanoyl-ACP (n-C15:0ACP) + 0.12 pentadecenoyl-ACP (C15:1ACP) <=> 1,2-diacyl-sn-glycerol 3-phosphate + 2 ACP (rxn13736)